Simplified Models For Gas Exchange In The Human Lungs (CellML model)

Publication: PMID 16038941

Data from several different experiments suggest that complex interactions between the respiratory system and cardiac output exist in humans. Such interactions include the synchronisation between lung ventilation rate and the heart beat, and other examples. Mathematical models to describe the mechanisms underlying these interactions are being developed with the aim of improving our understanding of these physiological phenomena.
Historically, gas exchange in the lungs has been modelled and studied at various different levels of detail. The 2005 paper by Alona Ben-Tal described here presents a hierarchy of models of increasing complexity for gas exchange in the human lungs:
Model A: The first model represents the lung as an inflexible, single compartment (see below);
Model B: The second model represents the lung as a flexible, single compartment (see below);
Model C: The third model represents the lung as a flexible, single compartment with gas exchange (see below); and
Model D: The final model represents the respiratory system as a flexible, multi-compartmental model with gas exchange and gas transport (see below).
The models developed in this paper provide a mathematical framework which is able to link together molecular scale and whole systems scale models. As an integral part of developing this framework, two commonly made assumptions have been re-examined:
1) the hidden assumption that air flow through the mouth is equal to the rate of volume change in the lungs; and
2) the assumption that the process of oxygen binding to hemoglobin is at near equilibrium.
Conditions under which these assumptions are valid have been studied, and the models are sufficiently flexible to be able to qualitatively explain a range of physiological observations.
The models have been described here in CellML (the raw CellML descriptions of the four different Ben-Tal 2005 models can be downloaded in various formats as described in ).
The CellML files provided below represent the 2 different versions of the aforementioned models A,B,C and D.
model diagram Schematic diagram of inflexible lung model.
model diagram Schematic diagram of flexible lung model.
model diagram Schematic diagram of flexible lung model with gas exchange.
model diagram Schematic diagram of flexible lung model with gas exchange and gas transport.
The complete original paper reference is cited below:
Simplified models for gas exchange in the human lungs, Alona Ben-Tal, 2006. Journal of Theoretical Biology , 238(2), 474-495. PubMed ID: 16038941
Full text (HTML) and PDF versions of the article are available to subscribers on the Journal of Theoretical Biology website.

Component equations
  values: PA = 760 mmHg, Pm = 760 mmHg, R = 1 mmHg second per litre, E = 2.5 mmHg per litre, VT = 0.4 litre
  d(PA)/dtime = 1 / VA * (Pm * (Pm - PA) / R - PA * delta_VA)
  d(VA)/dtime = delta_VA
  d^2(VA)/dtime^2 = delta2_VA
  VA = (Pm - PL) / E
  E = ks / s^2
  PL = Pm - (R * omega * VT / 2 * sin(time * omega) + E * (2.5 - VT / 2 * cos(time * omega)))
  omega = 2 * 3.141 / 5
  RA = mu / s^2
  IA = m / s^2
  PA - PL = IA * delta2_VA + RA * delta_VA + E * (VA - V0)
  V0 = x0 * s